# a disintegrin and metalloproteinase with thrombospondin motifs 4
KEGG ortholog K07764
Symbol: ADAMTS4
EC: 3.4.24.82

Functional classification:
KEGG Orthology (KO) > Brite Hierarchies > Protein families: metabolism > Peptidases and inhibitors
Enzymes > 3. Hydrolases > 3.4  Acting on peptide bonds (peptidases) > 3.4.24  Metalloendopeptidases > 3.4.24.82  ADAMTS-4 endopeptidase
Peptidases and inhibitors > Metallo peptidases > Family M12: astacin/adamalysin family

Genes in model organisms:
Homo sapiens (human): ADAMTS4
Mus musculus (house mouse): Adamts4
Rattus norvegicus (rat): Adamts4

References:
Jones GC and Riley GP. ADAMTS proteinases: a multi-domain, multi-functional family with roles in extracellular matrix turnover and arthritis. Arthritis Res Ther 7:160-9 (2005) doi:10.1186/ar1783
Tortorella MD et al. Purification and cloning of aggrecanase-1: a member of the ADAMTS family of proteins. Science 284:1664-6 (1999) doi:10.1126/science.284.5420.1664
